# ZNF217
Organism: Homo sapiens
Identifier: O75362
Protein name: Zinc finger protein 217

Regulation collected from pathway and interaction resources:
1. AR (Androgen receptor) regulates transcription of ZNF217 [HTRIdb; PMID 20610535]
2. E2F4 (Transcription factor E2F4) regulates transcription of ZNF217 [HTRIdb; PMID 17531812]
3. ESR1 (Estrogen receptor) regulates transcription of ZNF217 [HTRIdb, PAZAR, ReMap, DoRothEA confidence B; PMID 18414489]
4. FOXP3 (Forkhead box protein P3) regulates transcription of ZNF217 [HTRIdb; PMID 20554955]
5. GATA3 (Trans-acting T-cell-specific transcription factor GATA-3) induces transcription of ZNF217 [IntAct, PAZAR, ReMap, DoRothEA confidence A; PMID 26028330]
6. HIF1A (Hypoxia-inducible factor 1-alpha) induces transcription of ZNF217 [ARACNe-GTEx, TRRUST, DoRothEA confidence A; PMID 21483406]
7. MTA3 (Metastasis-associated protein MTA3) induces transcription of ZNF217 [IntAct; PMID 26028330]
8. hsa-miR-200c targets the mRNA of ZNF217 [miRTarBase; PMID 24615544, 27090737]
9. hsa-miR-24-3p targets the mRNA of ZNF217 [miRTarBase; PMID 22815235]
10. Binding partners, no direction known: HDAC1+KDM1A+RCOR1 [SPIKE; PMID 17130829, 19242095]

Intercellular roles and location: intracellular